Oxidative Phosphorylation in an organism that the file does not name
Subsystem of Published model iAN840m, a genome-scale metabolic model of an organism that the file does not name. It holds 25 reactions and 51 genes.
The model file names no subsystems; reactions are grouped by the subsystem or pathway that their identifiers have in BiGG, VMH, KEGG or MetaCyc, so a group may be only a fragment of its pathway.

- Glycerol 3 phosphate + Ubiquinone 8 → Dihydroxyacetone phosphate + Ubiquinol 8 in the cytosol. glycerol 3 phosphate dehydrogenase (ubiquinone 8), encoded by (glpA and glpB and glpC) or (glpD and glpB and glpC).
- L Lactate + Ubiquinone 8 → Pyruvate_C3H3O3 + Ubiquinol 8 in the cytosol. L Lactate dehydrogenase (ubiquinone) (EC 1.1.2.3), encoded by lldD.
- H2O_H2O + Pyruvate_C3H3O3 + Ubiquinone 8 → Acetate_C2H3O2 + CO2_CO2 + Ubiquinol 8 in the cytosol. pyruvate_oxidase, encoded by poxB.
- FADH2 + Ubiquinone 8 ⇌ FAD + Ubiquinol 8 in the cytosol. succinate_dehyrdogenase, encoded by sdhA and sdhB and sdhC and sdhD.
- ADP_C10H12N5O10P2 [cytosol] + 4 H_H [extra_organism] + Phosphate_HO4P [cytosol] ⇌ ATP_C10H12N5O13P3 [cytosol] + H2O_H2O [cytosol] + 3 H_H [cytosol]. ATP synthase (four protons for one ATP) (EC 3.6.3.14), encoded by atpA and atpB and atpC and atpD and atpE and atpF and atpG and atpH.
- ATP_C10H12N5O13P3 + Phosphate_HO4P → ADP_C10H12N5O10P2 + Diphosphate_HO7P2 in the cytosol. polyphosphate_kinase, encoded by ppk.
- 2 H_H [cytosol] + 0.5 O2_O2 [cytosol] + Ubiquinol 8 [cytosol] → H2O_H2O [cytosol] + 2 H_H [extra_organism] + Ubiquinone 8 [cytosol]. cytochrome oxidase bd (ubiquinol 8: 2 protons), encoded by cydA and cydB.
- 2 H_H [extra_organism] + Nicotinamide adenine dinucleotide reduced [cytosol] + NADP+ [cytosol] → 2 H_H [cytosol] + NAD+ [cytosol] + Nicotinamide adenine dinucleotide phosphate reduced [cytosol]. NAD(P)_transhydrogenase (EC 1.6.1.1), encoded by sthA.
- 2.5 H_H [cytosol] + 0.5 O2_O2 [cytosol] + Ubiquinol 8 [cytosol] → H2O_H2O [cytosol] + 2.5 H_H [extra_organism] + Ubiquinone 8 [cytosol]. cytochrome oxidase bo3 (ubiquinol 8: 2.5 protons), encoded by cyoA and cyoB and cyoC and cyoD and cyoE.
- H_H + Menaquinone 8 + Nicotinamide adenine dinucleotide reduced → Menaquinol 8 + NAD+ in the cytosol. NADH dehydrogenase (menaquinone 8 and 0 protons), encoded by ndh and nuoA and nuoB and nuoD and nuoE and nuoF and nuoG and nuoH and nuoI and nuoJ and nuoK and nuoL and nuoM and nuoN.
- Dimethyl sulfoxide + Menaquinol 8 → Dimethyl sulfide + H2O_H2O + Menaquinone 8 in the cytosol. Dimethyl sulfoxide reductase (Menaquinol 8), encoded by (dmsA1 and dmsA2 and dmsB1 and dmsC1) or (dmsA1 and dmsA2 and dmsB2 and dmsC1) or (dmsA1 and dmsC2 and dmsB1 and dmsC1) or (dmsA1 and dmsC2 and dmsB2 and dmsC1).
- Glycerol 3 phosphate + Menaquinone 8 → Dihydroxyacetone phosphate + Menaquinol 8 in the cytosol. glycerol 3 phosphate dehydrogenase (menaquinone 8), encoded by (glpA and glpB and glpC) or (glpD and glpB and glpC).
- 2 H_H [cytosol] + Menaquinol 8 [cytosol] + Nitrate_NO3 [cytosol] → H2O_H2O [cytosol] + 2 H_H [extra_organism] + Menaquinone 8 [cytosol] + Nitrite_NO2 [cytosol]. Nitrate reductase (Menaquinol 8), encoded by napA. Closed in the default model.
- L Lactate + Menaquinone 8 → Menaquinol 8 + Pyruvate_C3H3O3 in the cytosol. L Lactate dehydrogenase (menaquinone) (EC 1.1.2.3), encoded by lldD.
- H_H + Menaquinol 8 + Trimethylamine N oxide → H2O_H2O + Menaquinone 8 + trimethylamine_C3H10N in the cytosol. Trimethylamine N oxide reductase (menaquinol 8), encoded by (dmsA1 and dmsA2 and dmsB1 and dmsC1) or (dmsA1 and dmsA2 and dmsB2 and dmsC1) or (dmsA1 and dmsC2 and dmsB1 and dmsC1) or (dmsA1 and dmsC2 and dmsB2 and dmsC1).
- 3 H_H [cytosol] + Menaquinone 8 [cytosol] + Nicotinamide adenine dinucleotide reduced [cytosol] → 2 H_H [extra_organism] + Menaquinol 8 [cytosol] + NAD+ [cytosol]. NADH dehydrogenase (menaquinone 8 and 2 protons) (EC 1.6.5.3), encoded by ndh and nuoA and nuoB and nuoD and nuoE and nuoF and nuoG and nuoH and nuoI and nuoJ and nuoK and nuoL and nuoM and nuoN.
- 5 H_H + 3 Nicotinamide adenine dinucleotide reduced + Nitrite_NO2 → 2 H2O_H2O + 3 NAD+ + Ammonium_H4N in the cytosol. Nitrite_Reductase (EC 1.7.1.15, 1.7.1.4), encoded by nirB and nirD.
- H_H + Nicotinamide adenine dinucleotide reduced + Ubiquinone 8 → NAD+ + Ubiquinol 8 in the cytosol. NADH dehydrogenase (ubiquinone 8 ), encoded by ndh and nuoA and nuoB and nuoD and nuoE and nuoF and nuoG and nuoH and nuoI and nuoJ and nuoK and nuoL and nuoM and nuoN.
- 2 Demethylmenaquinone 8 [cytosol] + 3.8 H_H [cytosol] + Nicotinamide adenine dinucleotide reduced [cytosol] → 2 Demethylmenaquinol 8 [cytosol] + 2.8 H_H [extra_organism] + NAD+ [cytosol]. NADH dehydrogenase (demethylmenaquinone 8 and 2.8 protons) (EC 1.6.5.3), encoded by ndh and nuoA and nuoB and nuoD and nuoE and nuoF and nuoG and nuoH and nuoI and nuoJ and nuoK and nuoL and nuoM and nuoN.
- 2 Demethylmenaquinol 8 + Dimethyl sulfoxide → 2 Demethylmenaquinone 8 + Dimethyl sulfide + H2O_H2O in the cytosol. Dimethyl sulfoxide reductase (Demethylmenaquinol 8), encoded by (dmsA1 and dmsA2 and dmsB1 and dmsC1) or (dmsA1 and dmsA2 and dmsB2 and dmsC1) or (dmsA1 and dmsC2 and dmsB1 and dmsC1) or (dmsA1 and dmsC2 and dmsB2 and dmsC1).
- 2 Demethylmenaquinone 8 + Glycerol 3 phosphate → 2 Demethylmenaquinol 8 + Dihydroxyacetone phosphate in the cytosol. glycerol 3 phosphate dehydrogenase (demethylmenaquinone 8) (EC 1.1.99.5), encoded by (glpA and glpB and glpC) or (glpD and glpB and glpC).
- 2 Demethylmenaquinol 8 + H_H + Trimethylamine N oxide → 2 Demethylmenaquinone 8 + H2O_H2O + trimethylamine_C3H10N in the cytosol. Trimethylamine N oxide reductase (demethylmenaquinol 8), encoded by (dmsA1 and dmsA2 and dmsB1 and dmsC1) or (dmsA1 and dmsA2 and dmsB2 and dmsC1) or (dmsA1 and dmsC2 and dmsB1 and dmsC1) or (dmsA1 and dmsC2 and dmsB2 and dmsC1).
- 2 Demethylmenaquinone 8 + H_H + Nicotinamide adenine dinucleotide reduced → 2 Demethylmenaquinol 8 + NAD+ in the cytosol. NADH dehydrogenase (demethylmenaquinone 8 and 0 protons), encoded by ndh and nuoA and nuoB and nuoD and nuoE and nuoF and nuoG and nuoH and nuoI and nuoJ and nuoK and nuoL and nuoM and nuoN.
- 2 H_H [cytosol] + Nitrate_NO3 [cytosol] + Ubiquinol 8 [cytosol] → H2O_H2O [cytosol] + 2 H_H [extra_organism] + Nitrite_NO2 [cytosol] + Ubiquinone 8 [cytosol]. Nitrate reductase (Ubiquinol 8), encoded by napA. Closed in the default model.
- H_H + Nicotinamide adenine dinucleotide phosphate reduced + Oxidized thioredoxin → NADP+ + Reduced thioredoxin in the cytosol. thioredoxin reductase (NADPH) (EC 1.6.4.5, 1.8.1.9), encoded by trxB.